SEED subsystem: Glyoxylate bypass

Many substrates enter the central carbon metabolism on the level of acetyl-coenzyme A (CoA). These substrates include: acetate, fatty acids, waxes, alcohols, alkanes, polyhydroxyalkanoates, etc. In aerobic and facultative anaerobic bacteria OXIDATION of acetyl-CoA proceeds via the citric acid cycle. For the ASSIMILATION of acetyl-CoA the citric acid cycle is modified bypassing the two decarboxylation steps: isocitrate is cleaved into succinate and glyoxylate, which condenses with a second molecule of acetyl-CoA to form malate, resulting in the net fixation of two molecules of acetyl-CoA to one molecule of malate (Kornberg and Krebs, 1957; Ensign, 2006). The malate replenishes oxaloacetate, leaving one succinate and NADH as the products. The cells incorporate the succinate into biomass by first oxidizing it to oxaloaceate from which PEP is synthesized. The two key enzymes of the so-called glyoxylate cycle are isocitrate lyase and malate synthase (Dixon and Kornberg, 1959).

It is clear that glyoxylate cycle can not be the only solution for acetyl-CoA assimilation, because several organisms capable of growth with C2 compounds as sole carbon source, lack isocitrate lyase (ICL) activity, or show labeling pattern after growth on acetate inconsistent with the operation of the glyoxylate cycle (Erb et al., 2007 and refs therein). Several putative pathways for acetate assimilation by such isocitrate-lyase-negative organisms have been proposed (Meister et al., 2005 and refs therein), but none have been elucidated completely. For example -
(1) for purple nonsulfur bacteria, e.g. Rhodobacter sphaeroides and Rhodospirillum rubrum (Ivanovsky et al., 1997),
(2) for methylotroph Methylobacterium extorquens (Korotkova et al., 2002),
(3) for streptomycetes (Liu and Reynolds, 1999).

An exciting and elegant work is under way in the labs of Brigit E. Alber and G. Fuchs the ethylmalonyl-CoA pathway of C2 assimilation that they proposed, although far from being completely understood, promises to explain metabolic transformations during growth on acetate in many (if not all) ICL-negative organisms (Alber et al., 2006; ). It is encoded separately - see SS:"Ethylmalonyl-CoA pathway of C2 assimilation"